# Rv0238 regulon

Organism: Mycobacterium tuberculosis H37Rv
Source: CoryneRegNet 7

Repressed targets (5):
- fadA2 (Rv0243), acetyl-CoA acetyltransferase FadA: site TCTTACTCTGAAGTAAGTTaG, experimental (Minch et al. 2015), PMID 25581030
Operon starting at Rv3028c
  - fixA (Rv3029c), electron transfer flavoprotein subunit beta: site AACTTACCGAATAGTAATATcGCTG, experimental (Minch et al. 2015), PMID 25581030
  - Rv3030, S-adenosylmethionine-dependent methyltransferase: site AACTTACCGAATAGTAATATcGCTG, experimental (Minch et al. 2015), PMID 25581030
- fadE24 (Rv3139), acyl-CoA dehydrogenase: site ATCTTACTCCGGAGTAAGATaGGGG, experimental (Minch et al. 2015), PMID 25581030
Operon starting at Rv0241c
  - fabG4 (Rv0242c), 3-oxoacyl-ACP reductase FabG: site TCTTACTCTGAAGTAAGTTaG, experimental (Minch et al. 2015), PMID 25581030

Regulator gene: transcriptional regulator
